MDGA1 (Homo sapiens): relations recorded in Comparative Toxicogenomics Database
This database curates links between chemicals and genes. Its gene-to-gene pairs are inferred by rule, often only because both genes are linked to the same chemical, so the cited papers may not show a direct effect.

MDGA1 has its expression controlled by INS [PMID 28628672]; NOG [PMID 27188386]; TGFB1 [PMID 30165855].
MDGA1 is affected by 17beta-estradiol [PMID 30165855]; 3-isobutyl-1-methyl-7H-xanthine [PMID 28628672]; Aflatoxin B2 alpha [PMID 30157460]; BKM120 [PMID 36139627]; CGP 52608 [PMID 28238834]; Dasatinib [PMID 20579391]; Licochalcone B [PMID 33647349]; N(alpha)-methyl-L-tryptophan [PMID 31054353]; acrylamide [PMID 32763439]; aflatoxin B1 [PMID 27153756, 30157460]; aristolochic acid A [PMID 33212167]; benzo[a]pyrene [PMID 27901495, 30157460]; bis(2-ethylhexyl) phthalate [PMID 31163220]; bisphenol A [PMID 28628672, 31601247]; butanal [PMID 26079696]; dexamethasone [PMID 28628672]; dorsomorphin [PMID 27188386]; doxorubicin [PMID 30031762]; fulvestrant [PMID 31601247]; indometacin [PMID 28628672]; mono(2-ethylhexyl) phthalate [PMID 22401849, 36695872]; paracetamol [PMID 26690555, 29067470, 33387578]; silicon dioxide [PMID 25895662]; sodium arsenite [PMID 34032870]; sotorasib [PMID 36139627].
MDGA1 is affected by sunitinib [PMID 31533062]; trametinib [PMID 36139627]; valproic acid [PMID 26272509, 27188386].
MDGA1 is in a complex with RORA.